OR7D2 (olfactory receptor, family 7, subfamily D, member 2)
Signalling relations curated in SPIKE. Organism: Homo sapiens.

- Member of: Olfactory receptors-F7 (family)